pkn2a (ZFIN:ZDB-GENE-061207-42)
Organism: Danio rerio
Type: Gene Ontology causal activity model

Annotated activities:
- pkn2a acts causally upstream of or within embryonic viscerocranium morphogenesis [PMID 25533962]
- pkn2a acts causally upstream of or within heart development [PMID 25533962]